# Spondyloepiphyseal dysplasia, Kimberley type
KEGG disease H00765
Category: Congenital malformation

Spondyloepiphyseal dysplasia Kimberley type is a mild form of spondyloepiphyseal dysplasia (SED) with early-onset arthropathy. The phenotype of the disease is short stature and stocky build due to flattened vertebral bodies. Aggrecan, the protein of the proteoglycan of cartilage, is linked to the disease.

Genes
  ACAN (aggrecan)

Parent group
  Spondyloepiphyseal dysplasia

Classification
  Human diseases in ICD-11 classification > 20 Developmental anomalies > Multiple developmental anomalies or syndromes > LD24  Syndromes with skeletal anomalies as a major feature

Cross-references
  ICD-11: LD24.3
  MeSH: C564252
  OMIM: 608361

References
  Gleghorn L et al. A mutation in the variable repeat region of the aggrecan gene (AGC1) causes a form of spondyloepiphyseal dysplasia associated with severe, premature osteoarthritis. Am J Hum Genet 77:484-90 (2005) doi:10.1086/444401
